Text mining of the figure suggests these Homo sapiens genes: TG, CAMK4, SRSF9

Caption: Expected pathway of calcium-mediated SMN splicing regulation. BFA, thapsigargin (TG) and calcium ionophore commonly increase the cytosolic calcium concentration, which is critical for the rescue of the SMN2 exon 7 splicing defect. In this pathway, CaMK4 may relay the stimulatory signal of the calcium to splicing factors, such as hnRNP M, PSF, Tra2-β and hnRNP A1, and consequently promote exon 7 inclusion in SMN splicing (black fold in the bottom). Thin and short arrows (upward and downward) indicate the increase or the decrease of RNA-binding or protein amount of trans-acting factors. The numbers (6, 7, and 8) indicate exon 6, 7, and 8 of SMN2 pre-mRNA, respectively.
Paper: Regulation of Survival Motor Neuron Gene Expression by Calcium Signaling. Kwangman Choi, et al. Int J Mol Sci. 2021 Oct;22(19):10234. PMC8508836, F7
Pathway figure: Survival Motor Neuron Gene Expression by Calcium Signaling
